Canonical (classical) NFKB activation pathway
Expression of NF-κB Isoforms and IKK Complex Subunits Differs in Peripheral Blood Mononuclear Cells (PBMCs) of Patients with Meningiomas: A Pilot Study. Ewa Kowalewska, et al. Life (Basel). 2026 Jun;16(6). PMC13301613, F1

Schematic representation of the canonical (classical) NF-κB activation pathway. Activation of the canonical NF-κB pathway is initiated by the binding of ligands such as TNF-α, IL-1α, or LPS to their respective membrane receptors. Receptor stimulation leads to activation of the IKK complex, composed of the IKKα (CHUK), IKKβ, and IKKγ (NEMO) subunits. The IKK complex phosphorylates inhibitory IκB proteins associated with NF-κB dimers (most commonly p65/p50, p65/c-Rel, or c-Rel/p50), thereby triggering their polyubiquitination and subsequent degradation by the 26S proteasome. Degradation of IκB enables the translocation of released NF-κB dimers into the nucleus, where they bind to DNA and activate transcription of genes regulating the immune response. Figure was created with BioRender

Candidate Homo sapiens genes, from OCR of the figure and alias matching: IRF6, IL1A, TNF, TLR1, TLR2, TLR3, TLR4, TLR5, TLR6, TLR7, TLR8, TLR9, TLR10, IL1R1, TNFRSF1A, RELA, SYT1, GORASP1, WNK1, REL, CD40, ARHGEF7, ASCC1, H3P40, IKBKG, CHUK, IKBKB, GPR161, PSMA1, PSMA2, PSMA3, PSMA4, PSMA5, PSMA6, PSMA7, PSMA8, PSMB1, PSMB10, PSMB2, PSMB3, PSMB4, PSMB5, PSMB6, PSMB7, PSMB8, PSMB9, PSMC1, PSMC2, PSMC3, PSMC4, PSMC5, PSMC6, PSMD1, PSMD10, PSMD11, PSMD12, PSMD13, PSMD14, PSMD2, PSMD3, PSMD4, PSMD5, PSMD6, PSMD7, PSMD8, PSMD9, PSME1, PSME2, PSME3, PSMF1, SEM1, USP5
